# nap-1, Protein NAP-1 (Caenorhabditis elegans)

Lipid-related gene in the LIPID MAPS Proteome Database (LMP008231). Gene ID 177636. UniProt Q19007.

Synonyms: CELE_D2096.8
Similarity: Belongs to the nucleosome assembly protein (NAP) family.
GO function: cholesterol binding (IDA); transcription factor binding (IPI)
GO process: nucleosome assembly (IEA)
GO component: cytoplasm (IDA); nucleus (IDA)
Domains: NAP_family